Basic pathway decomposition of biochemical reaction networks within growing cells
Basic pathway decomposition of biochemical reaction networks within growing cells. Jay R. Walton, et al. iScience. 2024 Jan 19;27(1):108506. PMC10757263, F3

Welded-Pipe illustration of Basic Pathway BP12sThe TCA cycle is symbolized by the diamond core. Substrates NAD and ADP enter the cycle, and products NADH and ATP exit, as shown. Each pipe section symbolizes a reaction in the model, with diameters and number of pipes related to the coefficients given by the W matrix. Molecular species are viewed as flowing through the pipe section under steady-state conditions.
